Reaction: 2-Aminobenzoyl-KLR + FSKQ-N-(2,4-dinitrophenyl)ethylenediamine = 2-Aminobenzoyl-KLRFSKQ-N-(2,4-dinitrophenyl)ethylenediamine + H2O
Not balanced or not checked.

The same reaction in each source database:
- SABIO-RK: H2O + 2-Aminobenzoyl-KLRFSKQ-N-(2,4-dinitrophenyl)ethylenediamine = 2-Aminobenzoyl-KLR + FSKQ-N-(2,4-dinitrophenyl)ethylenediamine

Names: cruzipain
EC numbers: 3.4.21; 3.4.22.51 (cruzipain)
Source identifiers: SABIO-RK 10716
MetaNetX MNXR129974
